Pathway figure: Liver kinase B1 in tumor progression through regulation of lipid metabolism
Paper: The role of liver kinase B1 in tumor progression through regulation of lipid metabolism. Jialu Geng, et al. Clin Transl Oncol. 2022;24(11):2045-2054. PMC9522762, F2
Possible Homo sapiens genes, matched automatically to the figure's text: CD36, SIK3, SIK2, CRTC2, HDAC4, G6PD, SRPK2, MTOR, FASN, ACLY
Possible Mus musculus genes, matched automatically to the figure's text: Cd36, Sik3, Sik2, Crtc2, Hdac4, Srpk2, Mtor, Fasn, Acc, Acly

Caption: Pathway mediated regulation of LKB1 in lipid metabolism. LKB1 inhibits SREBP-induced lipid synthesis and facilitates fatty oxidation through activating AMPK. LKB1 also phosphorylates HDAC and CRTC via activating SIKs, which further inhibit the expression of lipogenic genes. LKB1 reduces lipid uptake by regulating lipid membrane transporters. LKB1 facilitates and suppresses lipid synthesis via upregulating and downregulating PPP in tumor cells with different background genotypes. LKB1 liver kinase B1, AMPK AMP-activated protein kinase, SIK salt-induced kinase, mTOR mechanistic target of rapamycin, ACC acetyl-CoA carboxylase, FAO fatty acid oxidation, SREBP sterol regulatory element-binding protein, FASN fatty acid synthase, SCD1 stearoyl-CoA desaturase 1, ACLY ATP citrate lyase, PPP pentose phosphate pathway, G6PD glucose-6-phosphate dehydrogenase, NADPH nicotinamide adenine dinucleotide phosphate, SRPK2 serine/arginine-rich protein kinase 2, HDAC4 histone deacetylase 4, CRTC2 cAMP-regulated transcriptional coactivator 2, CREB cAMP response element-binding protein, ABC ATP binding cassette, CPT1 carnitine palmitoyltransferase 1
